Glycerophospholipid catabolism

Organism: Homo sapiens
Source: Reactome R-HSA-6814848; GO: glycerophospholipid catabolic process (GO:0046475)

Parent pathway: PI Metabolism

Reactions grouped in this pathway because of their shared chemistry - the hydrolysis of various phosphatidyl inositols and related phospholipids. They differ, however, in the tissues in which they occur and in their likely physiological roles. The activities of PNPLA6 and GDPD5 annotated here, for example, are especially prominent in kidney cells where the choline they generate plays a role in protecting cells from osmotic stress (Burg et al. 2007). Expression of others may be correlated with specific developmental events (Corda et al. 2013).
References, PMID: 24373430, 17928589

Steps, following the curated links (steps without a link are placed after those that make their inputs):

Reaction 1: GDPD3 hydrolyzes LysoPtdCho
GDPD3 (Glycerophosphodiester phosphodiesterase domain-containing protein 3, also known as GDE7 - Glycerophosphodiester phosphodiesterase 7) associated with the endoplasmic reticulum membrane catalyzes the hydrolysis of LysoPtcCho (lysophosphatidylcholine) to GPCho (glycerophosphocholine) and LCFA (long chain fatty acid). The human protein has been characterized only to a limited extent; its enzymatic activity and predominant intracellular localization are inferred from in vitro studies of the recombinant homologous mouse protein (Oshima et al. 2015).
Equation: LysoPtdCho [endoplasmic reticulum membrane] + H2O [cytosol] => GPCho [cytosol] + LCFA(-) [endoplasmic reticulum membrane]
Catalyst: GDPD3 [endoplasmic reticulum membrane], phosphatidylcholine lysophospholipase A1 activity (EC 3.1.1.5)
Where:
  LysoPtdCho = 1-O-acyl-sn-glycero-3-phosphocholine
  GPCho = choline alfoscerate
  LCFA(-) = long-chain fatty acid anion
References, PMID: 25528375
Followed by: step 4

Reaction 2: PNPLA6 hydrolyzes LysoPtdCho
PNPLA6 (Patatin-like phospholipase domain-containing protein 6, also known as NTE - Neuropathy target esterase) associated with the endoplasmic reticulum membrane catalyzes the hydrolysis of LysoPtcCho (lysophosphatidylcholine) to GPCho (glycerophosphocholine) and LCFA (long chain fatty acid). The subcellular location of the enzyme and its specificity have been established through studies of recombinant human enzyme (Li et al. 2003; Zaccheo et al. 2004). Additional studies in a mouse system indicate that enzyme abundance and activity are regulated by osmotic stress in the kidney (Gallazzini et al. 2006).
Equation: LysoPtdCho [endoplasmic reticulum membrane] + H2O [cytosol] => GPCho [cytosol] + LCFA(-) [endoplasmic reticulum membrane]
Catalyst: PNPLA6 [endoplasmic reticulum membrane], phosphatidylcholine lysophospholipase A1 activity (EC 3.1.1.5)
References, PMID: 15044461, 12514188, 17015841
Followed by: step 4

Reaction 3: GDPD1 hydrolyzes LysoPtdCho
GDPD1 (Glycerophosphodiester phosphodiesterase domain-containing protein 1, also known as GDE4 - Glycerophosphodiester phosphodiesterase 4) associated with the endoplasmic reticulum membrane catalyzes the hydrolysis of LysoPtcCho (lysophosphatidylcholine) to GPCho (glycerophosphocholine) and LCFA (long chain fatty acid). The human protein has been characterized only to a limited extent; its enzymatic activity and predominant intracellular localization are inferred from in vitro studies of the recombinant homologous mouse protein (Oshima et al. 2015).
Equation: LysoPtdCho [endoplasmic reticulum membrane] + H2O [cytosol] => GPCho [cytosol] + LCFA(-) [endoplasmic reticulum membrane]
Catalyst: GDPD1 [endoplasmic reticulum membrane], phosphatidylcholine lysophospholipase A1 activity (EC 3.1.1.5)
References, PMID: 25528375
Followed by: step 4

Reaction 4: GDPD5 hydrolyzes GPCho
GDPD5 (Glycerophosphodiester phosphodiesterase domain-containing protein 5; GDE2) catalyzes the hydrolysis of GPCho (glycero-3-phosphocholine) to G3P (glycerol-3-phosphate) and Cho (choline). The localization and activity of human GDPD5 are inferred from those of its better-characterized mouse homolog (Gallazzini et al. 2008).
Equation: GPCho + H2O => G3P + Cho
Compartment: cytosol
Catalyst: GDPD5 [endoplasmic reticulum membrane], glycerophosphocholine phosphodiesterase activity (EC 3.1.4.2)
Where:
  G3P = sn-glycerol 3-phosphate(2-)
  Cho = choline
References, PMID: 18667693

Reaction 5: GDE1 hydrolyzes GroPIns
GDE1 (glycerophosphodiester phosphodiesterase 1) catalyzes the hydrolysis of GroPIns (1-(sn-glycero-3-O-phosphonato)-1D-myo-inositol; glycerophosphoinositol) to G3P (glycerol-3-phosphate) and Ins (inositol). Experimental studies of the homologous rat enzyme have shown it to be associated with cellular membranes, to have a strong preference for glycerophosphoinositol over glycerophosphocholine as a substrate, and to be stimulated by G protein agonists, suggesting a possible role for GDE1 in signaling by G protein-coupled receptors (Zheng et al. 2000, 2003). Modeling studies with the human protein have been interpreted to suggest localization specifically to the plasma membrane (Bachmann et al. 2006).
Equation: GroPIns + H2O => G3P + Ins
Compartment: cytosol
Catalyst: GDE1 [plasma membrane], glycerophosphoinositol glycerophosphodiesterase activity (EC 3.1.4.44)
Where:
  GroPIns = 1-(sn-glycero-3-O-phosphonato)-1D-myo-inositol
  Ins = myo-inositol
References, PMID: 12576545, 10760272, 16472945

Reaction 6: ENPP6 hydrolyzes lysophosphatidylcholine
ENPP6 (Ectonucleotide pyrophosphatase/phosphodiesterase family member 6) associated with the plasma membrane catalyzes the hydrolysis of lysophosphatidylcholine to ChoP (phosphocholine) and MAG (monoacylglycerol), as demonstrated by characterization of the recombinant human protein expressed in cells in culture (Sakagami et al. 2005).
Equation: lysophosphatidylcholine [plasma membrane] + H2O [extracellular region] => MAG [extracellular region] + ChoP [extracellular region]
Catalyst: ENPP6 [plasma membrane], glycerophosphocholine cholinephosphodiesterase activity (EC 3.1.4.38)
Where:
  MAG = monoacylglycerol
  ChoP = phosphocholine
References, PMID: 15788404

Reaction 7: PNPLA7 hydrolyzes LysoPtdCho
PNPLA7 (Patatin-like phospholipase domain-containing protein 7, also known as NRE - NTE-related esterase) associated with the endoplasmic reticulum membrane catalyzes the hydrolysis of LysoPtcCho (lysophosphatidylcholine) to GPCho (glycerophosphocholine) and LCFA (long chain fatty acid). The human enzyme is expressed most abundantly in prostate, pancreas, and adipose tissues (Wilson et al. 2006). Its location and enzymatic activity have been inferrred from the properties of its mouse homologue (Kienesberger et al. 2008).
Equation: LysoPtdCho [endoplasmic reticulum membrane] + H2O [cytosol] => GPCho [cytosol] + LCFA(-) [endoplasmic reticulum membrane]
Catalyst: PNPLA7 [endoplasmic reticulum membrane], phosphatidylcholine lysophospholipase A1 activity (EC 3.1.1.5)
References, PMID: 18086666, 16799181

Members (7): ENPP6, GDE1, GDPD1, GDPD3, GDPD5, PNPLA6, PNPLA7